A lipid-related gene of Arabidopsis thaliana (LIPID MAPS Proteome Database).

EC Number: 2.7.13.3
Summary: Similar to prokaryote sensory transduction proteins. Contains a histidine kinase and a response regulator domain. Homodimer. Membrane component. Binds ethylene. Mutations affect ethylene binding and metabolism of other plant hormones such as auxin, cytokinins, ABA and gibberellic acid. Ethylene receptor. Has histidine kinase activity. Is regulated by RTE1.

Name of this entry: ETR1, ethylene receptor 1 (Arabidopsis thaliana).